Ortholog: TNF receptor-associated factor 5
KEGG ortholog K09849
Symbol: TRAF5

## Pathways
- NF-kappa B signaling pathway (map04064)
- Necroptosis (map04217)
- NOD-like receptor signaling pathway (map04621)
- IL-17 signaling pathway (map04657)
- TNF signaling pathway (map04668)
- Shigellosis (map05131)
- Human cytomegalovirus infection (map05163)
- Herpes simplex virus 1 infection (map05168)
- Epstein-Barr virus infection (map05169)
- Human immunodeficiency virus 1 infection (map05170)
- Pathways in cancer (map05200)
- Viral carcinogenesis (map05203)
- Small cell lung cancer (map05222)

## Functional classification
- KEGG Orthology (KO) > Brite Hierarchies > Protein families: genetic information processing > Ubiquitin system
- Ubiquitin system > Ubiquitin ligases (E3) > Single Ring-finger type E3 > TRAF proteins

## Genes in model organisms
- Homo sapiens (human): TRAF5
- Mus musculus (house mouse): Traf5
- Rattus norvegicus (rat): Traf5
- Danio rerio (zebrafish): traf5

## References
- Sun D et al. Treatment with IL-17 prolongs the half-life of chemokine CXCL1 mRNA via the adaptor TRAF5 and the splicing-regulatory factor SF2 (ASF). Nat Immunol 12:853-60 (2011) doi:10.1038/ni.2081
- Mizushima S et al. Cloning and characterization of a cDNA encoding the human homolog of tumor necrosis factor receptor-associated factor 5 (TRAF5). Gene 207:135-40 (1998) PMID:9511754
